# Sall2 (spalt like transcription factor 2)

Organism: Mus musculus
Source: TRRUST v2
Content: regulatory links found by sentence-based text mining and checked by hand

Activated targets (2):
- Cdkn1a (cyclin dependent kinase inhibitor 1A): PMID 21362508, 15082782
- Bax (BCL2-associated X protein): PMID 21362508
